Megf8, Mgrn1 mouse PMID:32966817
GO-CAM causal activity model. Organism: Mus musculus.

Activities:
1. activity of Megf8 [direct assay: PMID 32966817]
   is causally upstream of or within protein ubiquitination [direct assay: PMID 32966817]
2. activity of Mgrn1 [direct assay: PMID 32966817]
   is causally upstream of or within protein ubiquitination [direct assay: PMID 32966817]
3. activity of Megf8 [mutant phenotype: PMID 32966817]
   is causally upstream of or within smoothened signaling pathway [mutant phenotype: PMID 32966817]
4. activity of Mgrn1 [mutant phenotype: PMID 32966817]
   is causally upstream of or within smoothened signaling pathway [mutant phenotype: PMID 32966817]
5. activity of Megf8 [genetic interaction: PMID 32966817]
   is causally upstream of or within in utero embryonic development [genetic interaction: PMID 32966817]
6. activity of Mgrn1 [genetic interaction: PMID 32966817]
   is causally upstream of or within in utero embryonic development [genetic interaction: PMID 32966817]
7. protein binding, enabled by Megf8 [physical interaction: PMID 32966817]
8. protein binding, enabled by Mgrn1 [physical interaction: PMID 32966817]
Other statements:
- Megf8 (part of ubiquitin ligase complex) [direct assay: PMID 32966817]
- Mgrn1 (part of ubiquitin ligase complex) [direct assay: PMID 32966817]

Gene products: Megf8, Mgrn1